MNXR162935: reaction in the MetaNetX namespace

Reaction: Palmitoyl-[acp] (MNXM1093691) + NADP(+) (MNXM5) = Trans hexadecenoyl-[acp] (MNXM1094286) + NADPH (MNXM738702)
Not balanced or not checked.

The same reaction in each source database:
- BiGG TDPR: Nicotinamide adenine dinucleotide phosphate + Palmitoyl-[acp] = H+ + Nicotinamide adenine dinucleotide phosphate - reduced + Trans hexadecenoyl-[acp]
